dacC
Escherichia coli K-12 MG1655, RegulonDB 14.5

Location: 880727-881929, forward strand
Promoter sequences: the transcription start is the capital letter

Genes in order:
1. dacC (b0839): D-alanyl-D-alanine carboxypeptidase DacC

Transcription units:
- dacC, from promoter dacCp (sigma70), start -74 from dacC, sequence gcaggatattgcataaactttaaaaactttaccaacttacggtttctttaagtttgtgtgTgcgttattaatcaccaaact; activated by BolA-phosphate, ppGpp; repressed by BolA-phosphate. Weak evidence.
